Regulator: NFKB1 (nuclear factor kappa B subunit 1) (part 5 of 7)
Species: Homo sapiens
Database: CollecTRI2
Regulator class: DNA-binding transcription factor
Content: signed links from curated resources and from text mining of abstracts (ExTRI2); counts in brackets are statements of an increase or a decrease

Activated targets, continued:
- RUNX3 (RUNX family transcription factor 3): ExTRI2 (3 up, 0 down); PMID 27793801, 26643317
- RYR1 (ryanodine receptor 1): ExTRI2; PMID 18272519
- S100A1: ExTRI2 (2 up, 0 down); PMID 35019713, 31885098
- S100A10: ExTRI2; PMID 22069124
- S100A11: ExTRI2 (3 up, 1 down); PMID 37879212, 31430050, 30662594, 37655336
- S100A16: ExTRI2; PMID 33921267
- S100A4: ExTRI2 (4 up, 0 down); PMID 21629247, 26079064, 35805957, 23383075, 9030539
- S100A6: ExTRI2, TRRUST (8 up, 2 down); PMID 12859951, 18753141, 37670392, 18714402, 20111699, 22047608
- S100A7: ExTRI2; PMID 31775025, 23618129, 25622979
- S100A7A: ExTRI2; PMID 36982421
- S100A8: ExTRI2 (5 up, 0 down); PMID 28771806, 19670424, 31885098, 33002420, 27786310, 18497950, 35805957, 30041677
- S100A9: ExTRI2 (5 up, 0 down); PMID 19670424, 29795379, 28771806, 29764904, 17101129
- S100B: ExTRI2; PMID 28885620
- S100P: ExTRI2 (2 up, 0 down); PMID 27784747
- S1PR1: ExTRI2 (3 up, 0 down); PMID 23273921, 24210073, 30304001, 35173110
- SAA1: ExTRI2, TRRUST, TFactS (8 up, 0 down); PMID 23391827, 28458624, 28941781, 11278660, 18175929, 31060494, 2157987, 30728901 and 1 more
- SAA2: ExTRI2, TFactS, DoRothEA_A (5 up, 0 down); PMID 8244997, 9570146, 18175929, 15812237, 20040578
- SAA3P: ExTRI2, NTNU Curated (4 up, 0 down); PMID 14749357, 7959007
- SAMHD1: ExTRI2 (3 up, 0 down); PMID 37213666
- SAT1: ExTRI2 (5 up, 1 down); PMID 16637064, 16757480, 26796279, 16262603
- SCARB1: ExTRI2 (3 up, 1 down); PMID 12010990, 19268942, 25064633
- SCD: ExTRI2; PMID 16040962
- SCGB1A1: ExTRI2; PMID 12794158
- SCN10A: ExTRI2 (2 up, 0 down); PMID 29545351, 36232927
- SCN11A: ExTRI2; PMID 36232927
- SCNN1A (sodium channel epithelial 1 subunit alpha): ExTRI2; PMID 26385798
- SCO2 (synthesis of cytochrome C oxidase 2): ExTRI2; PMID 21968997
- SDC1: ExTRI2, TRRUST (3 up, 1 down); PMID 16132527, 35033585, 35964630, 22064654, 37614234
- SDC2: ExTRI2 (4 up, 0 down); PMID 28031321, 31930596
- SDC4: ExTRI2 (8 up, 0 down); PMID 21949132, 16319082, 29101181, 10329676, 23576453, 18544535
- SDCBP: ExTRI2; PMID 25505176
- SEC23IP: ExTRI2; PMID 11201990
- SELE: ExTRI2, HTRI, TRRUST, TFactS, DoRothEA_A (195 up, 8 down); PMID 12408953, 10946302, 12885753, 19422386, 8878392, 18613029, 9006914, 7692236 and 189 more
- SELPLG: ExTRI2 (2 up, 0 down); PMID 20014279, 36210579
- SEMA4A (semaphorin 4A): ExTRI2 (2 up, 0 down); PMID 26303122, 30685700
- SEMA5B: ExTRI2; PMID 35727636
- SENP1: ExTRI2; PMID 21777808
- SENP2: ExTRI2 (2 up, 0 down); PMID 21777808
- SERPINA1: ExTRI2 (2 up, 0 down); PMID 7493948
- SERPINB1: ExTRI2, TRRUST, DoRothEA_A (5 up, 0 down); PMID 10861849
- SERPINB2: ExTRI2, NTNU Curated (5 up, 0 down); PMID 19074642, 36497110, 10469140, 19822660, 29900066
- SERPINB3: ExTRI2 (3 up, 0 down); PMID 33110054, 37503556
- SERPINB9: ExTRI2 (3 up, 0 down); PMID 12177049, 22167597
- SERPINE1: ExTRI2, TRRUST, DoRothEA_A (47 up, 8 down); PMID 11757833, 12675842, 15631825, 28321011, 16879222, 24500480, 22993319, 36358633 and 42 more
- SERPINE2: ExTRI2; PMID 16697375
- SERPINF1 (serpin family F member 1): ExTRI2 (2 up, 0 down); PMID 36555293, 29897812
- SERPINH1: ExTRI2; PMID 32645972
- SESN2: ExTRI2; PMID 34765085
- SFRP2: ExTRI2; PMID 26751775, 27110300
- SFTPA1 (surfactant protein A1): ExTRI2, TRRUST (14 up, 0 down); PMID 12040027, 15564781, 16581766, 23031213, 25406276, 18079322, 21474333
- SFTPB: ExTRI2; PMID 11053014
- SGK1: ExTRI2; PMID 25200670, 15695387
- SH2D5: ExTRI2; PMID 30659097
- SHH: ExTRI2 (29 up, 0 down); PMID 16481354, 25495001, 22461522, 25990213, 18772349, 29329593, 16849549, 35805202 and 7 more
- SIPA1L1: ExTRI2; PMID 24133254
- SIRPA: ExTRI2 (2 up, 0 down); PMID 23515050, 30843336
- SIRT6: ExTRI2; PMID 32926492
- SIX4: ExTRI2; PMID 33046796
- SKP2 (S-phase kinase associated protein 2): ExTRI2 (2 up, 0 down); PMID 20513428, 36349605, 17962807, 16902410, 35218437
- SLC12A2: ExTRI2 (3 up, 1 down); PMID 35272484, 33628092, 28490320, 29658079
- SLC12A6: ExTRI2; PMID 24655550
- SLC13A2: ExTRI2; PMID 22465384
- SLC15A3: ExTRI2; PMID 29991810
- SLC16A1: ExTRI2 (6 up, 0 down); PMID 27880818, 17786924, 24853433, 22184616, 30189359, 21300765
- SLC16A3: ExTRI2 (4 up, 2 down); PMID 25406319, 28865453, 31711985, 23860378, 31271899, 29248131
- SLC17A5: ExTRI2; PMID 33542926
- SLC1A2 (solute carrier family 1 member 2): ExTRI2, NTNU Curated (15 up, 7 down); PMID 22645130, 23955341, 21697367, 16573655, 18381653, 15660126, 24277080, 31582965 and 13 more
- SLC1A3: ExTRI2 (9 up, 1 down); PMID 18381653, 28812276, 26269591, 30771902, 24206109
- SLC20A1: ExTRI2 (3 up, 0 down); PMID 30755642, 19243600, 38139044
- SLC22A4: ExTRI2; PMID 17142562
- SLC23A2: ExTRI2 (5 up, 6 down); PMID 17643393, 22041898, 37246402, 37276798, 30285481, 19254685, 34285658, 19232538
- SLC25A1: ExTRI2 (2 up, 0 down); PMID 34831186, 34122722
- SLC25A27: ExTRI2, TRRUST (3 up, 1 down); PMID 20385226, 22580300, 29315581, 23210978
- SLC25A6 (solute carrier family 25 member 6): ExTRI2; PMID 16930576
- SLC27A4: ExTRI2; PMID 28304381
- SLC2A1: ExTRI2 (27 up, 1 down); PMID 30847404, 36520801, 27187079, 28053105, 38044588, 37967739, 18249093, 29925918 and 14 more
- SLC2A3: ExTRI2 (7 up, 1 down); PMID 18391940, 23851016, 25578782, 23552737, 27187079, 21703319, 37134043
- SLC2A6: ExTRI2; PMID 32512041
- SLC38A2: ExTRI2; PMID 36209111
- SLC39A8: ExTRI2 (8 up, 0 down); PMID 22345571, 23403290, 34822840, 36328539, 28056086, 21462110
- SLC40A1: ExTRI2; PMID 20727382
- SLC43A2: ExTRI2; PMID 37268653
- SLC48A1: ExTRI2; PMID 30003828
- SLC51A: ExTRI2; PMID 26867564
- SLC51B: ExTRI2; PMID 26867564
- SLC52A3: ExTRI2; PMID 29428966
- SLC5A2: ExTRI2 (5 up, 1 down); PMID 33387601, 33864813
- SLC5A3: ExTRI2; PMID 10794675, 9820807
- SLC5A5: ExTRI2 (3 up, 2 down); PMID 32049985, 30186235, 29407436, 23819433
- SLC6A8: ExTRI2; PMID 33990217
- SLC7A1: ExTRI2; PMID 19485892
- SLC7A11: ExTRI2 (5 up, 1 down); PMID 34987700, 37765018, 38056575, 11136724, 36829052, 32194376
- SLC7A2: ExTRI2; PMID 17340133, 29658079
- SLC7A5: ExTRI2 (7 up, 0 down); PMID 32867828, 17023546, 24038088, 36209111
- SLC8A1: ExTRI2 (5 up, 0 down); PMID 28813704, 22610174, 34131438, 23224876, 19164785, 21858195
- SLC9A3: ExTRI2; PMID 23034941
- SLCO3A1: ExTRI2 (2 up, 0 down); PMID 24945726, 34971708
- SLFN11: ExTRI2; PMID 37215993
- SLFN12: ExTRI2 (3 up, 0 down); PMID 17434208, 37215993
- SLTM: ExTRI2 (5 up, 0 down); PMID 33989707, 21464397, 25306394
- SLURP1: ExTRI2; PMID 28494644
- SMAD2: ExTRI2; PMID 31391207
- SMAD3: ExTRI2 (2 up, 0 down); PMID 23322721, 20520770
- SMAD7: ExTRI2 (14 up, 9 down); PMID 34560609, 18163503, 19266485, 22641218, 10839991, 26975619, 15033458, 10995749 and 9 more
- SMPD1: ExTRI2; PMID 17944019
- SMURF1: ExTRI2 (4 up, 1 down); PMID 26252093, 23690607, 23042144
- SMYD2: ExTRI2; PMID 29487338
- SNAI1: ExTRI2, TRRUST (84 up, 2 down); PMID 17665043, 18477483, 19538137, 34352281, 22057485, 27912767, 15286702, 17563753 and 72 more
- SNAI2: ExTRI2 (20 up, 5 down); PMID 30727918, 34885061, 33311454, 28107418, 24894673, 34445544, 20509143, 30561520 and 16 more
- SNAP23 (synaptosome associated protein 23): ExTRI2; PMID 37086961
- SNCA: ExTRI2 (4 up, 2 down); PMID 30071596, 37199240, 28769786, 34508096, 34454938, 21417633
- SND1: ExTRI2 (4 up, 0 down); PMID 23160072, 26351803, 26323317
- SNHG14 (small nucleolar RNA host gene 14): ExTRI2; PMID 33505213
- SNHG16: ExTRI2; PMID 32436333
- SNORD14A: ExTRI2; PMID 34549982
- SNORD95: ExTRI2; PMID 11581383
- SOCS3: ExTRI2, TRRUST, DoRothEA_A (17 up, 7 down); PMID 23335796, 27057692, 18989459, 30093408, 27286706, 23386688, 36930690, 25642823 and 12 more
- SOD1: ExTRI2 (3 up, 2 down); PMID 15317858, 37759979, 23318928, 32555166, 32457070, 25996379
- SOD2: ExTRI2, TRRUST, TFactS, NTNU Curated, DoRothEA_A (142 up, 4 down); PMID 11880364, 14515147, 19507253, 15330761, 18779124, 24068327, 10646495, 12161520 and 122 more
- SOST: ExTRI2 (6 up, 0 down); PMID 24446199, 30735798, 29377313
- SOX10: ExTRI2; PMID 23392668
- SOX2: ExTRI2 (5 up, 0 down); PMID 32739873, 36184801, 34755264, 33576874, 28339079, 30606669
- SOX4: ExTRI2; PMID 30158589
- SOX9: ExTRI2 (12 up, 6 down); PMID 27373423, 35327626, 19254740, 31919137, 34445544, 30915623, 20079164, 22428055 and 12 more
- SP110: ExTRI2; PMID 26590945
- SP3: ExTRI2; PMID 18053089
- SPATA19: ExTRI2; PMID 15139970
- SPHK1: ExTRI2; PMID 37533407, 31985036
- SPI1: ExTRI2; PMID 19966852
- SPINK1: ExTRI2; PMID 30333494
- SPP1: ExTRI2, TFactS (21 up, 3 down); PMID 21257959, 33279596, 18721209, 28075446, 36675807, 31632276, 17227585, 33047155 and 15 more
- SPRY1: ExTRI2 (2 up, 1 down); PMID 20813052, 29228449, 27533779, 23469214
- SPSB1: ExTRI2; PMID 37209006
- SPTLC2: ExTRI2 (2 up, 0 down); PMID 21167294
- SQSTM1: ExTRI2, TRRUST (13 up, 0 down); PMID 9762895, 28222108, 29551587, 25199827, 37199240, 24683544, 32170061, 31819084 and 8 more
- SRC: ExTRI2 (4 up, 0 down); PMID 28502904, 19926394, 32397672, 23220195, 30713566, 20129247
- SRD5A2: ExTRI2 (2 up, 0 down); PMID 27197599, 25700986
- SREBF1: ExTRI2 (2 up, 0 down); PMID 33164657, 32528830
- SRF: ExTRI2; PMID 8670842, 10085083
- SRPK1 (SRSF protein kinase 1): ExTRI2; PMID 34964567
- SRRT: ExTRI2 (2 up, 0 down); PMID 26404762
- SSR4: ExTRI2; PMID 29908722
- SSTR2: ExTRI2; PMID 33402692
- ST3GAL1: ExTRI2; PMID 21165949
- ST3GAL3: ExTRI2; PMID 21165949
- ST8SIA1: ExTRI2 (4 up, 0 down); PMID 29698439, 23626833
- STAB2: ExTRI2 (2 up, 0 down); PMID 23530033, 28486620
- STAR: ExTRI2 (2 up, 0 down); PMID 33130150, 31992765
- STAT1: ExTRI2 (6 up, 1 down); PMID 15165826, 26834734, 12634403, 19723087, 16317104, 33658823, 15795279
- STAT2: ExTRI2 (2 up, 0 down); PMID 18981150
- STAT3: ExTRI2 (20 up, 5 down); PMID 28089769, 27128654, 31841993, 19728335, 23402362, 21467030, 20520770, 22586032 and 17 more
- STAT4: ExTRI2, TRRUST (5 up, 0 down); PMID 17046972, 33371207, 7767238
- STAT5A: ExTRI2 (3 up, 0 down); PMID 12208876, 19090486, 10050877, 10959420, 24756903
- STAT5B: ExTRI2; PMID 20682794
- STAT6: ExTRI2; PMID 14530343, 19665768
- STC1: ExTRI2 (7 up, 0 down); PMID 18652825, 22493143, 27461417, 30187766, 26729791, 25816401, 37158903
- STIM1: ExTRI2 (14 up, 1 down); PMID 25016017, 22110130, 29807219, 23846758, 22682960, 30453283, 28624623, 33713955 and 3 more
- STK31: ExTRI2; PMID 25190507
- STK39: ExTRI2, TRRUST (7 up, 0 down); PMID 18787102, 19343169, 35272484
- STMN1: ExTRI2; PMID 34190011
- STS: ExTRI2 (4 up, 0 down); PMID 33391484, 31903272, 31338007
- STX2: ExTRI2 (3 up, 0 down); PMID 29855462, 12164866
- SUCLG1: ExTRI2; PMID 15640523
- SULT1B1: ExTRI2 (3 up, 0 down); PMID 21415525
- SULT1E1: ExTRI2 (2 up, 0 down); PMID 26259151, 32158360
- SUMO4: NTNU Curated; PMID 19222990
- SUSD2: ExTRI2; PMID 25280001
- SVIL (supervillin): ExTRI2 (2 up, 0 down); PMID 34480249
- SYK (spleen associated tyrosine kinase): ExTRI2 (5 up, 0 down); PMID 15501956, 31174059, 28502904, 10574981, 29574093, 30713566, 23220195
- SYT1 (synaptotagmin 1): ExTRI2 (2 up, 0 down); PMID 37150983, 32555444
- SYT17: ExTRI2; PMID 31296663
- SYTL1: ExTRI2 (3 up, 0 down); PMID 12137562
- SYTL4: ExTRI2 (2 up, 0 down); PMID 31930596
- TAB1: ExTRI2; PMID 32858184
- TAB2: ExTRI2; PMID 34331613, 25580008
- TAB3: ExTRI2 (6 up, 0 down); PMID 31938423, 36138344, 29156532, 24565101, 26747895, 33747285, 37203408, 25580008
- TAC1: ExTRI2, TFactS (5 up, 7 down); PMID 20100814, 17709376, 18316470, 17409218, 29694505, 18505813, 22906243, 20007404 and 1 more
- TAC4: ExTRI2; PMID 19081134
- TACR1: ExTRI2, TFactS (12 up, 0 down); PMID 12594338, 12734344, 15390113, 10688037, 20426532, 20007404
- TACSTD2: ExTRI2 (2 up, 0 down); PMID 33705682
- TAGLN2 (transgelin 2): ExTRI2; PMID 28821818
- TAL1: ExTRI2, TFactS; PMID 18495761
- TANK: NTNU Curated; PMID 23771139
- TAP1: ExTRI2, TRRUST (3 up, 0 down); PMID 18694960, 27650182, 7699330
- TAP2: ExTRI2, TRRUST; PMID 18694960, 27650182
- TARDBP: ExTRI2; PMID 35713704
- TAT (tyrosine aminotransferase): ExTRI2 (2 up, 0 down); PMID 28261165, 17376917
- TBC1D4: ExTRI2 (2 up, 0 down); PMID 31375681, 21987722
- TBK1 (TANK binding kinase 1): ExTRI2 (4 up, 0 down); PMID 19958770, 24368730, 34350600, 23396211
- TBX15: ExTRI2 (2 up, 0 down); PMID 27327083
- TBX19: ExTRI2; PMID 10554288
- TBX21: ExTRI2, TRRUST, DoRothEA_A (5 up, 1 down); PMID 17407192, 27324129
- TBXAS1 (thromboxane A synthase 1): ExTRI2 (2 up, 0 down); PMID 24115277
- TCF12: ExTRI2 (2 up, 0 down); PMID 23386606
- TCF4: ExTRI2; PMID 37185280
- TCN2: ExTRI2; PMID 16545917
- TDO2: ExTRI2; PMID 26363006
- TEC: NTNU Curated; PMID 19843184
- TERF1: ExTRI2; PMID 25890711
- TERF2IP: ExTRI2; PMID 20622870
- TERT: ExTRI2, TRRUST, TFactS (15 up, 1 down); PMID 18541630, 26389665, 21236599, 26588470, 21106948, 23379415, 35385822, 10970902 and 4 more
- TET3: ExTRI2; PMID 32894642
- TF: TRRUST; PMID 12744731, 22119392
- TFAM: ExTRI2; PMID 20587593
- TFEC: ExTRI2; PMID 15908341
- TFF3: ExTRI2, TRRUST, DoRothEA_A (3 up, 3 down); PMID 12912861, 12297725, 34279728, 26782605, 15177881
- TFPI2: ExTRI2, TRRUST, TFactS, DoRothEA_A (4 up, 0 down); PMID 12757776, 21515313
- TFRC: ExTRI2 (3 up, 0 down); PMID 18519569, 9747720, 35625673, 27384479, 23764397
- TG: ExTRI2 (2 up, 0 down); PMID 30186235, 29407436
- TGFA: ExTRI2 (12 up, 1 down); PMID 29441940, 28166193, 16581947, 26797516, 36343453
- TGFB1: ExTRI2, TRRUST, NTNU Curated (89 up, 11 down); PMID 16365456, 15051419, 31391207, 15925386, 23266891, 29253845, 19502793, 15833861 and 87 more
- TGFB1I1: ExTRI2; PMID 31797546
- TGFB2: ExTRI2 (2 up, 1 down); PMID 31217334, 31608440, 17039268
- TGM1: ExTRI2 (5 up, 0 down); PMID 33841016, 26305102, 30317634
- TGM2: ExTRI2 (18 up, 0 down); PMID 22493284, 16273541, 23224146, 21156794, 9486175, 28754668, 18594946, 18374307 and 6 more
- TH: ExTRI2 (3 up, 0 down); PMID 36692417
- THBS1: ExTRI2 (4 up, 2 down); PMID 25501558, 23933487, 25313537, 19414528, 25963668, 22223149, 33414684
- THEM4: ExTRI2 (2 up, 0 down); PMID 24771044
- THOC1 (THO complex subunit 1): ExTRI2; PMID 36330949, 22952718
- TIAM1: ExTRI2; PMID 29067109
- TICAM2: ExTRI2 (2 up, 1 down); PMID 25941940, 24357726, 19723087, 33194960
- TIFA: ExTRI2; PMID 38099344
- TIMD4: ExTRI2 (2 up, 0 down); PMID 32020709
- TIMP1: ExTRI2, TRRUST, DoRothEA_A (22 up, 4 down); PMID 14600595, 11426939, 21098019, 31632276, 37269543, 30243070, 27353028, 30035371 and 23 more
- TIMP2: ExTRI2 (4 up, 3 down); PMID 19788921, 30129054, 32806646, 25153068, 19187648, 37704831, 25250801, 26261502
- TINF2: ExTRI2 (2 up, 0 down); PMID 21731707
- TIRAP: ExTRI2; PMID 35634951
- TJP1 (tight junction protein 1): ExTRI2 (12 up, 7 down); PMID 33324396, 14766535, 29635128, 34572450, 34085161, 34224803, 37614234, 26933138 and 13 more
- TLL1: ExTRI2; PMID 20658214
- TLR1: ExTRI2; PMID 25109895
- TLR10: ExTRI2 (4 up, 0 down); PMID 21152300, 29428931, 35613551
- TLR2 (toll like receptor 2): ExTRI2, TRRUST, TFactS, DoRothEA_A (74 up, 4 down); PMID 12686724, 19779021, 11254708, 11739511, 35189144, 15670752, 18768838, 18664270 and 56 more
- TLR3: ExTRI2, TRRUST (12 up, 4 down); PMID 20658750, 16423052, 21498625, 21745758, 21169414, 30341420, 23151948, 28198368 and 9 more
- TLR4: ExTRI2 (59 up, 6 down); PMID 23041150, 18187173, 22156348, 35216377, 19433076, 27748869, 34582847, 11972630 and 75 more
- TLR5: ExTRI2; PMID 19303953
- TLR7: ExTRI2, TRRUST (5 up, 0 down); PMID 16423052, 20658750, 19426145, 29872132, 32009304, 33577041
- TLR8: ExTRI2; PMID 25919455, 32278547
- TLR9: ExTRI2, TRRUST (18 up, 8 down); PMID 25194054, 31966819, 20980631, 11972630, 15790521, 28288138, 26339055, 11947920 and 11 more
- TM7SF2: ExTRI2; PMID 23935851
- TMEM52B (transmembrane protein 52B): ExTRI2; PMID 30987656
- TMEM63C: ExTRI2 (2 up, 0 down); PMID 32750436
- TMEM9B: ExTRI2; PMID 21740549
- TMOD1: ExTRI2 (2 up, 0 down); PMID 25398440
- TMPRSS2: ExTRI2; PMID 35817244
- TMPRSS4: ExTRI2; PMID 29750426
- TMSB4Y: ExTRI2 (3 up, 0 down); PMID 19500569
- TNC: ExTRI2, TRRUST, TFactS, DoRothEA_A (9 up, 2 down); PMID 20723226, 25973315, 34564696, 18061975, 31889095, 32416730, 31881378, 23454256 and 3 more
- TNF: ExTRI2, TRRUST, TFactS, CytReg, NTNU Curated, DoRothEA_A (1184 up, 85 down); PMID 10079106, 10748079, 11749970, 12058956, 12686724, 15013838, 16707469, 16916598 and 1354 more
- TNFAIP1: ExTRI2; PMID 33159672, 17180352
- TNFAIP2: ExTRI2 (6 up, 0 down); PMID 23975427, 34339468, 30145807, 27130431, 16456005
- TNFAIP3: ExTRI2, TRRUST, DoRothEA_A (68 up, 34 down); PMID 11880364, 19343319, 10807933, 28574503, 28842689, 29796309, 15334063, 12813034 and 114 more
- TNFAIP6: ExTRI2 (2 up, 0 down); PMID 37201873, 24646687
- TNFAIP8: ExTRI2 (8 up, 0 down); PMID 30647104, 16455304, 23280553, 14872484, 21969086, 11346652, 32976884, 14724590
- TNFRSF10A: ExTRI2, TRRUST, DoRothEA_A (13 up, 0 down); PMID 21243522, 25012503, 18421578, 21376459, 16024638, 29432906, 10594023, 11283615 and 4 more
- TNFRSF10B (TNF receptor superfamily member 10b): ExTRI2, TRRUST, DoRothEA_A (37 up, 4 down); PMID 18599488, 18523266, 19351839, 15964798, 16123594, 21376459, 12207174, 17143496 and 21 more
- TNFRSF10C: ExTRI2 (4 up, 0 down); PMID 11350953, 35226068, 12885939, 25808868
- TNFRSF11A: ExTRI2 (2 up, 0 down); PMID 21225243, 36462163
- TNFRSF11B: ExTRI2 (17 up, 3 down); PMID 10811631, 34358809, 17171649, 15013432, 19604388, 18000166, 25263088, 12221085 and 7 more
- TNFRSF12A: ExTRI2 (7 up, 0 down); PMID 17018610, 24337061, 27821799, 36690641, 33269537, 36626628
- TNFRSF13B: ExTRI2; PMID 17548587
- TNFRSF13C: ExTRI2, TRRUST (10 up, 0 down); PMID 20025535, 21515993, 20230666, 21607696, 21915344, 21744373, 23374270, 34159680
- TNFRSF14: ExTRI2 (2 up, 1 down); PMID 30696620, 22948392, 18778787
- TNFRSF18: ExTRI2 (4 up, 0 down); PMID 18832697, 24634496, 10798444
- TNFRSF1A: ExTRI2 (9 up, 3 down); PMID 17627615, 16887827, 35772362, 18398488, 29621649, 29959727, 15647744, 35806134 and 10 more
- TNFRSF1B: ExTRI2 (10 up, 1 down); PMID 22228740, 20511707, 12586626, 21994466, 22833357, 19179628, 33298885, 18192488 and 5 more
- TNFRSF21: ExTRI2 (4 up, 1 down); PMID 21501873, 28743875, 25730901, 11753679
- TNFRSF4: ExTRI2 (5 up, 0 down); PMID 20181891, 17641042, 10861060, 23374270, 24634496, 23791017
- TNFRSF6B: ExTRI2 (9 up, 0 down); PMID 31229617, 19050262, 30587127, 29057478, 19039087
- TNFRSF8: ExTRI2 (4 up, 0 down); PMID 8630409, 38188299, 14579282, 20511710
- TNFRSF9: ExTRI2, TRRUST (5 up, 0 down); PMID 12706838, 20181891, 25019989, 18276843, 31288851, 28789924
- TNFSF10: ExTRI2, TRRUST, CytReg, DoRothEA_A (38 up, 5 down); PMID 11544302, 20542572, 21243522, 11553609, 20150555, 35265081, 17892398, 20213318 and 21 more
- TNFSF11: ExTRI2 (36 up, 1 down); PMID 33114380, 22034096, 30711250, 19728335, 31579816, 26191332, 34358809, 26207027 and 28 more
- TNFSF12: ExTRI2; PMID 16887827, 27441657
- TNFSF13: NTNU Curated (2 up, 0 down); PMID 22296504
- TNFSF13B: ExTRI2, TRRUST, CytReg (23 up, 2 down); PMID 16497967, 23525857, 22015147, 21391737, 21596132, 33123136, 31240234, 26431776 and 16 more
- TNFSF14: ExTRI2, TRRUST; PMID 21243522, 28024466
- TNFSF15: ExTRI2, IntAct, CytReg (10 up, 2 down); PMID 23642711, 15702971, 19815424, 19251437, 27492902, 19839006, 28187446, 32114412
- TNIP1 (TNFAIP3 interacting protein 1): ExTRI2 (5 up, 1 down); PMID 30319618, 22001530, 30761389, 23448136, 23228856, 25302363, 19464428, 29776374 and 2 more
- TNIP3: ExTRI2, TRRUST (4 up, 0 down); PMID 18081698, 19464428, 25302363
- TNNT2: ExTRI2; PMID 35740465
- TNPO1: ExTRI2; PMID 15064234
- TP53: ExTRI2, TRRUST, TFactS, NTNU Curated, DoRothEA_A (82 up, 29 down); PMID 10348347, 11032029, 12145335, 8698809, 12091386, 21239614, 27432655, 11783085 and 90 more
- TP53AIP1: ExTRI2; PMID 20160496
- TP53BP1: ExTRI2; PMID 17039268
- TPO: ExTRI2 (3 up, 0 down); PMID 23064013, 30186235, 29407436
- TPPP3: ExTRI2; PMID 32133213
- TRADD: ExTRI2 (2 up, 1 down); PMID 25123132, 11551959, 33194960
- TRAF1: ExTRI2, TRRUST, TFactS, SIGNOR, DoRothEA_A (43 up, 2 down); PMID 11297551, 17018379, 19343319, 9733827, 10823821, 14991743, 17673602, 9733516 and 48 more
- TRAF2: ExTRI2, TRRUST, DoRothEA_A (12 up, 3 down); PMID 15041463, 15723831, 19392652, 28977697, 24428989, 21524353, 25766329, 15179368 and 17 more
- TRAF3IP2 (TRAF3 interacting protein 2): ExTRI2; PMID 12706892, 15851657
- TRAF4: ExTRI2 (4 up, 0 down); PMID 12354113, 18947405
- TRAF5: ExTRI2; PMID 20161788, 15914563, 27182285
- TRAF6: ExTRI2 (10 up, 1 down); PMID 21998133, 34381441, 23794009, 29758494, 32436333, 22972459, 24967703, 18947405 and 15 more
- TRAP1 (TNF receptor associated protein 1): ExTRI2; PMID 9799101
- TRAPPC4: ExTRI2; PMID 24104608
- TREM1: ExTRI2; PMID 21683719
- TREX1: ExTRI2; PMID 24598055
- TRIM21: ExTRI2, TRRUST; PMID 23391827, 28620393
- TRIM37: ExTRI2 (3 up, 0 down); PMID 32916597, 24357726, 35950370
- TRIM38: ExTRI2; PMID 22323536
- TRIM47: ExTRI2; PMID 34433666
- TRIM5: ExTRI2; PMID 18345001
- TRIM52: ExTRI2; PMID 29089476
- TRIM63: ExTRI2 (15 up, 1 down); PMID 21567392, 28930190, 17131360, 22538866, 35448536, 34816675, 23038752, 24570002 and 11 more
- TRIP10: ExTRI2; PMID 15047827
- TRPA1: ExTRI2 (3 up, 0 down); PMID 36847817, 28240277, 33805042
- TRPC1: ExTRI2, TRRUST (14 up, 0 down); PMID 16709572, 28583863, 29150520, 12855710, 17289052, 21546578, 19394384
- TRPC5: ExTRI2; PMID 31938299
- TRPC6: ExTRI2, NTNU Curated (12 up, 4 down); PMID 23525112, 27960162, 19546355, 28458019, 21220918, 31281825
- TRPM4: ExTRI2; PMID 29617457
- TRPM6: ExTRI2; PMID 27925186
- TRPM7 (transient receptor potential cation channel subfamily M member 7): ExTRI2; PMID 31444399
- TRPV1: ExTRI2 (5 up, 0 down); PMID 30205521, 37269788, 32388008
- TRPV5: ExTRI2 (2 up, 0 down); PMID 30063124
- TSC1: ExTRI2; PMID 35908648
- TSC2: ExTRI2; PMID 21987722
- TSLP: ExTRI2, TRRUST (79 up, 2 down); PMID 22270071, 29250125, 21148792, 21463955, 30924922, 17213320, 18832669, 32623837 and 59 more
- TSPO: ExTRI2 (3 up, 1 down); PMID 31510070, 29649428
- TTF1: ExTRI2 (2 up, 0 down); PMID 29407436, 30186235
- TWIST1: ExTRI2 (37 up, 1 down); PMID 25368381, 28223364, 22253230, 24011086, 31253871, 34352281, 17403902, 24220622 and 27 more
- TWIST2: ExTRI2; PMID 28270406
- TXK (TXK tyrosine kinase): ExTRI2 (3 up, 0 down); PMID 33989707, 10574981, 33137650
- TXN: ExTRI2 (3 up, 2 down); PMID 10516220, 15581626
- TXNRD2: ExTRI2; PMID 33658823
- TYMP: ExTRI2 (4 up, 0 down); PMID 20214978, 14573775
- TYMS: ExTRI2 (4 up, 0 down); PMID 26850372, 23429291
- TYR: ExTRI2 (2 up, 0 down); PMID 33371432, 10102625
- UACA: ExTRI2 (6 up, 0 down); PMID 28813012, 20702393, 32018260, 24143232
- UBD: ExTRI2 (5 up, 0 down); PMID 31759325, 27354218, 32630199
- UBE2H: ExTRI2, TFactS (2 up, 0 down); PMID 12773487
- UCHL1: ExTRI2 (10 up, 7 down); PMID 23567262, 25976522, 21210816, 22726800, 33745956, 31811410, 35048805, 28726275 and 2 more
- UGT1A1: ExTRI2 (3 up, 8 down); PMID 23130636, 34536821, 27060662, 21983082
- UPK1A: ExTRI2; PMID 35264742
- UPK1B: ExTRI2 (3 up, 0 down); PMID 16354592, 15140401
- UPP1: ExTRI2, TRRUST (6 up, 0 down); PMID 20544543, 16397116
- USF2: NTNU Curated (2 up, 0 down); PMID 20410211
- USP14: ExTRI2 (2 up, 0 down); PMID 30550885, 31676235
- USP16: ExTRI2 (2 up, 0 down); PMID 31888715
- USP24: ExTRI2 (2 up, 0 down); PMID 24286619, 38056575
- USP28 (ubiquitin specific peptidase 28): ExTRI2; PMID 38076191
- USP38: ExTRI2; PMID 37953295
- USP46: ExTRI2; PMID 35150316
- USP7: ExTRI2; PMID 35150316
- USP9X: ExTRI2 (2 up, 0 down); PMID 35391932, 31216195
- UST: ExTRI2; PMID 22135748
- UTS2R: ExTRI2; PMID 27600191
- VASP: ExTRI2 (4 up, 0 down); PMID 32860808, 19690214, 22718247
- VCAM1: ExTRI2, HTRI, TRRUST, TFactS, NTNU Curated, DoRothEA_A (533 up, 16 down); PMID 16249517, 10496926, 10329958, 10946302, 11359843, 16271621, 16317091, 16385502 and 487 more
- VCP: ExTRI2; PMID 26112410
- VEGFA: ExTRI2, TRRUST, DoRothEA_A (333 up, 27 down); PMID 15856023, 16684540, 17407600, 18056465, 15517885, 12160329, 17673602, 18184402 and 363 more
- VEGFB: ExTRI2; PMID 36184517
- VEGFC (vascular endothelial growth factor C): ExTRI2, DoRothEA_A (36 up, 2 down); PMID 12471041, 27713159, 28188790, 14966375, 29844685, 23784694, 28804546, 26001393 and 24 more
- VEGFD: ExTRI2, TRRUST, DoRothEA_A (4 up, 0 down); PMID 18941249, 18951870
- VENTX: ExTRI2; PMID 36388981
- VIM: ExTRI2, TFactS, DoRothEA_A (24 up, 4 down); PMID 8420985, 27122540, 31100307, 22993319, 31512144, 32000730, 31289505, 28735033 and 20 more
- VNN1 (vanin 1): ExTRI2 (2 up, 0 down); PMID 28316092, 21544513, 31323030
- VTCN1: ExTRI2; PMID 29872577
- VTN: ExTRI2; PMID 36634744, 32429996
- VWF: ExTRI2, HTRI, TRRUST, TFactS, DoRothEA_A; PMID 10361125, 10848823, 27472040, 38203423, 29571895
